Regulon: GlnR regulon
Organism: Staphylococcus saprophyticus subsp. saprophyticus ATCC 15305
Source: RegPrecise 3
Regulator type: Transcription factor
Regulation mode: repressor
Size: 3 genes in 2 operons
Method: comparative genomics reconstruction; positions are relative to the first gene's start codon
Biological process: Nitrogen assimilation
Effector: Feedback-inhibited GlnA, glutamine synthetase
Regulator family: MerR
Regulator locus tag: SSP1452
Regulog: GlnR - Staphylococcaceae

Regulated operons:
- nrgA. Site: GCGTTAGAAAAGGTAACAT at -96 (score 4.8). Genes: nrgA (SSP2288): ammonium transporter.
- glnR-glnA. Site: ATGTTAGAAAACCTTACAT at -83 (score 6). Genes: glnR (SSP1452): HTH-type transcriptional regulator GlnR; glnA (SSP1451): glutamine synthetase.
